Left side:
- S-[(2E,6E,10E)-geranylgeranyl]-L-glutathione [S-[(2E,6E,10E)-geranylgeranyl]-L-glutathione(1−)] (inside): CHEBI:156326; formula C30H48N3O6S, charge -1; SMILES CC(C)=CCC/C(C)=C/CC/C(C)=C/CC/C(C)=C/CSC[C@H](NC(=O)CC[C@H]([NH3+])C(=O)[O-])C(=O)NCC(=O)[O-]
- ATP [ATP(4−)]: CHEBI:30616; formula C10H12N5O13P3, charge -4; SMILES Nc1ncnc2c1ncn2[C@@H]1O[C@H](COP(=O)([O-])OP(=O)([O-])OP(=O)([O-])[O-])[C@@H](O)[C@H]1O
- H2O [water]: CHEBI:15377; formula H2O, charge 0; SMILES O
Right side:
- S-[(2E,6E,10E)-geranylgeranyl]-L-glutathione [S-[(2E,6E,10E)-geranylgeranyl]-L-glutathione(1−)] (outside): CHEBI:156326; formula C30H48N3O6S, charge -1; SMILES CC(C)=CCC/C(C)=C/CC/C(C)=C/CC/C(C)=C/CSC[C@H](NC(=O)CC[C@H]([NH3+])C(=O)[O-])C(=O)NCC(=O)[O-]
- ADP [ADP(3−)]: CHEBI:456216; formula C10H12N5O10P2, charge -3; SMILES Nc1ncnc2c1ncn2[C@@H]1O[C@H](COP(=O)([O-])OP(=O)([O-])[O-])[C@@H](O)[C@H]1O
- phosphate [hydrogenphosphate]: CHEBI:43474; formula HO4P, charge -2; SMILES O=P([O-])([O-])O
- H(+) [hydron]: CHEBI:15378; formula H, charge 1; SMILES [H+]
Reaction SMILES (left to right): CC(C)=CCC/C(C)=C/CC/C(C)=C/CC/C(C)=C/CSC[C@H](NC(=O)CC[C@H]([NH3+])C(=O)[O-])C(=O)NCC(=O)[O-].NC1=NC=NC2=C1N=CN2[C@@H]1O[C@H](COP(=O)([O-])OP(=O)([O-])OP(=O)([O-])[O-])[C@@H](O)[C@H]1O.[H]O[H]>>CC(C)=CCC/C(C)=C/CC/C(C)=C/CC/C(C)=C/CSC[C@H](NC(=O)CC[C@H]([NH3+])C(=O)[O-])C(=O)NCC(=O)[O-].NC1=NC=NC2=C1N=CN2[C@@H]1O[C@H](COP(=O)([O-])OP(=O)([O-])[O-])[C@@H](O)[C@H]1O.O=P([O-])([O-])O.[H+]
Status: approved, transport across a membrane, chemically balanced.

Enzymes curated in Swiss-Prot (6 proteins, 6 organisms):
- Mus musculus (Mouse): Abcc1, ATP-binding cassette sub-family C member 1 (O35379; physiological direction left-to-right; experimental; PMID:34088745)
- Bos taurus (Bovine): ABCC1, ATP-binding cassette sub-family C member 1 (Q8HXQ5; physiological direction left-to-right; by similarity)
- Canis lupus familiaris (Dog) (Canis familiaris): ABCC1, ATP-binding cassette sub-family C member 1 (Q6UR05; physiological direction left-to-right; by similarity)
- Homo sapiens (Human): ABCC1, ATP-binding cassette sub-family C member 1 (P33527; physiological direction left-to-right; by similarity)
- Macaca fascicularis (Crab-eating macaque) (Cynomolgus monkey): ABCC1, ATP-binding cassette sub-family C member 1 (Q864R9; physiological direction left-to-right; by similarity)
- Rattus norvegicus (Rat): Abcc1, ATP-binding cassette sub-family C member 1 (Q8CG09; physiological direction left-to-right; by similarity)

Literature: PMID:34088745

These participants make up RHEA:81611: S-[(2E,6E,10E)-geranylgeranyl]-L-glutathione(in) + ATP + H2O = S-[(2E,6E,10E)-geranylgeranyl]-L-glutathione(out) + ADP + phosphate + H(+)
Gene Ontology function: GO:0015431 ABC-type glutathione S-conjugate transporter activity
Specific form of: an S-substituted glutathione(in) + ATP + H2O = an S-substituted glutathione(out) + ADP + phosphate + H(+) (RHEA:19121)
